Pathway figure: Cytosolic DNA sensing pathways
Paper: Recognition of Herpes Simplex Viruses: Toll-like Receptors and Beyond. Yijie Ma, et al. J Mol Biol. ;426(6):1133-1147. PMC3943799, F2
Candidate Homo sapiens genes, from OCR of the figure and alias matching: DHX36, MYD88, DHX9, DDX41, IFI16, AIM2, MAVS, IRF7, IRF3, CTNNB1

Caption: Cytosolic DNA sensing pathways. A panel of DNA sensors exists to mediate type I IFN induction upon HSV infection. cGAS, DDX41, DNA-PK, and IFI16 signal via the adaptor STING. DAI activates TBK1 and triggers NF-κB via RIP1/RIP3. RNA PolIII transcribes DNA into RNA that serves as a RIG-I ligand. Furthermore, DHX9, DHX36, and Ku70 relay signals to activate IRF7 and IRF1. Although MRE11 serves as a DNA sensor, it does not mediate HSV recognition. LRRFIP1 acts via a β-catenin-dependent pathway but its role in HSV recognition has not been reported. IFI16 assembles inflammasomes in response to HSV infection but AIM2 is not required in HSV-induced inflammasome activation.
